Caption: Summary of mitochondrial protein changes in aox1a:rpoTmp under standard growth conditions. A, A customized MapMan image representing various mitochondrial functions is shown. Changes in protein abundance are shown by red (up) or blue (down) squares that are outlined in black, with the corresponding transcripts above. B, Western-blot analysis of selected mitochondrial proteins in aox1a:rpoTmp under standard growth conditions; 15 and 30 μg of purified mitochondrial proteins were isolated from wild-type () and aox1a:rpoTmp plants and probed with antibodies as indicated. Representative proteins from various functional groups were examined, and example outputs are shown for Tom40 representing protein import components and AOX from the alternative respiratory pathway, NAD9 (complex I), and COXII (complex IV). *, Proteins were also detected in the quantitative proteomic analysis, and the fold changes in the mutant are indicated. WT, Wild type; TOM, translocase of the outer membrane; SAM, sorting and assembly machinery of the outer membrane; Misc OM, miscellaneous outer membrane proteins; BCS1, cytochrome bc1 synthesis; cyt C, cytochrome c; UCP, uncoupling protein; VDAC, voltage-dependent anion channel; Pol, polymerase.
Paper: Decreasing Electron Flux through the Cytochrome and/or Alternative Respiratory Pathways Triggers Common and Distinct Cellular Responses Dependent on Growth Conditions. Kristina Kühn, et al. Plant Physiol. 2015 Jan;167(1):228-250. PMC4281006, Figure 8
Pathway figure: Summary of mitochondrial protein changes in aox1a:rpoTmp under standard growth conditions
